Mechanisms of canonical pathway attenuation
A single NFκB system for both canonical and non-canonical signaling. Vincent Feng-Sheng Shih, et al. Cell Res. 2011 Jan;21(1):86-102. PMC3193412, F5

Mechanisms of canonical pathway attenuation. The best characterized attenuation mechanism is negative feedback synthesis of IκB proteins (1). IκBα was recently shown to have the ability to enhance the dissociation rate of NFκB from DNA, which may facilitate its negative feedback control function (2). In addition, DNA-bound RelA NFκB, when phosphorylated on S536 by nuclear IKK complexes, was shown to be subjected to ubiquitination by the E3 ligase PIAS1, which targets NFκB to degradation (3). The ubiquitin protease A20, a highly inducible NFκB target gene, attenuates the IKK activation pathway by counteracting E3 ligases involved in the formation of ubiquitin chains that are critical signaling scaffolds (4). In addition, canonical IKK was proposed to undergo autophosphorylation that results in an inactivated kinase (5); a recycling step is necessary to return IKK back to the activatable state.

Text mining of the figure suggests these Homo sapiens genes: TNFAIP3, IKBKB, NFKBIA, IKBKG, CHUK, IKBKE, PIAS1
